MNXR181118: alcohol dehydrogenase [NAD(P)+]

Reaction: H(+) (MNXM1) + NADPH (MNXM738702) + Phellandral (MNXM74856) = (1R,2S,4R)-neodihydrocarveol (MNXM4156) + NADP(+) (MNXM5)
Mass and charge balanced.
EC numbers: 1.1.1.71 (alcohol dehydrogenase [NAD(P)(+)])

The same reaction in each source database:
- ModelSEED rxn35782 (alcohol dehydrogenase [NAD(P)+]; ALCOHOL-DEHYDROGENASE-NADP+-RXN.c.metaexp.CPD-10030_CPD-12467_NADP_NADPH; alcohol dehydrogenase [NAD(P)]; alcohol:NAD(P)+ oxidoreductase; aldehyde reductase (NADPH/NADH); retinal reductase): NADP + (1R,2S,4R)-Neo-dihydrocarveol = NADPH + H+ + 4-isopropylcyclohexenecarbaldehyde
